geranylgeraniol,[reduced NADPH---hemoprotein reductase]:oxygen oxidoreductase (18-hydroxylating)
KEGG reaction R09122

## Equation
Geranylgeraniol + [Reduced NADPH---hemoprotein reductase] + Oxygen <=> Plaunotol + [Oxidized NADPH---hemoprotein reductase] + H2O

## Compounds
* H2O (C00001, H2O)
* Oxygen (C00007, O2)
* [Reduced NADPH---hemoprotein reductase] (C03024)
* [Oxidized NADPH---hemoprotein reductase] (C03161)
* Geranylgeraniol (C09094, C20H34O)
* Plaunotol (C13273, C20H34O2)

## Substrate-product pairs
* Geranylgeraniol / Plaunotol (RC01137)

## Pathways
* Diterpenoid biosynthesis (map00904)
* Biosynthesis of secondary metabolites (map01110)

## Enzymes
* geranylgeraniol 18-hydroxylase (EC 1.14.14.146)
* Transferred to 1.14.14.146 (EC 1.14.13.110)

## Cross-references
* RHEA: 26236
